Text mining of the figure suggests these Homo sapiens genes: COX6A1, COX7A1, COX7B, COX10, COX11, COX8A, COX6A2, COX15, COX7A2, COX7B2, PDE3A, COX4I1, PTGIS, COX5A, COX4I2, PDE3B, COX17, COX6B2, COX5B, COX6B1, COX8C

Caption: Schematic showing the pathway for synthesis and mode of action of prostacyclin (PGI2). Various agents used in this study are also shown in the figure. COX, cyclo-oxygenase; AA, arachidonic acid; PGH2, prostaglandin H2; PGIS, prostacyclin synthase; IP, prostacyclin receptor; PDE3, phosphodiesterase 3.
Paper: Milrinone enhances relaxation to prostacyclin and iloprost in pulmonary arteries isolated from lambs with persistent pulmonary hypertension of the newborn. Satyan Lakshminrusimha, et al. Pediatr Crit Care Med. ;10(1):106-112. PMC2741129, Figure 1
Pathway figure: Schematic showing the pathway for synthesis and mode of action of prostacyclin (PGI2)
